NagQ - Pseudomonadaceae
Pseudomonadaceae, RegPrecise 3

Biological process: N-acetylglucosamine utilization
Effector: N-acetylglucosamine
Regulator family: GntR/Others
Regulator type: Transcription factor
Regulation mode: repressor
Genomes: Pseudomonas aeruginosa PAO1 (5 genes); Pseudomonas fluorescens Pf-5 (5 genes)
Most common sites: TGGCATTGACGTGGTATT, TGGTATTCAAGTGGTATT, TGGCGTTGACATGGTATC, TGGTATCTAAGTGGTATT

Regulated gene orthologs, most conserved first:
- nagQ (Predicted transcriptional regulator of N-Acetylglucosamine utilization, GntR family): 2 of 2 genomes (PA3757, PFL_1082)
- nagB2 (Glucosamine-6-phosphate deaminase [isomerizing], alternative (EC 3.5.99.6)): 2 of 2 genomes (PA3759, PFL_1080)
- ptsI (PTS system, glucose-specific IIA component (EC 2.7.1.69) / Phosphocarrier protein of PTS system / Phosphoenolpyruvate-protein phosphotransferase of PTS system (EC 2.7.3.9)): 2 of 2 genomes (PA3760, PFL_1079)
- nagA (N-acetylglucosamine-6-phosphate deacetylase (EC 3.5.1.25)): 1 of 2 genomes (PFL_1081)
- nagE (PTS system, N-acetylglucosamine-specific IIA component (EC 2.7.1.69) / PTS system, N-acetylglucosamine-specific IIB component (EC 2.7.1.69) / PTS system, N-acetylglucosamine-specific IIC component (EC 2.7.1.69)): 1 of 2 genomes (PFL_1078)
